LDLR-PCSK9 complex
Organism: Mus musculus
Complex Portal accession: CPX-129
Assembly: Heterotrimer

The formation of the LDLR- PCSK9 complex at neutral pH promotes degradation of the low density lipoprotein receptor (LDLR) component, the major clearance route of circulating cholesterol through the endosome/lysosome pathway. Consequently, a reduction in the internalisation of circulating low density lipoproteins (LDLs) occurs, leading to high plasma levels of LDLs, causing familial hypercholesterolemia type 3. Formation of the complex interferes with an acid-dependent conformational change of LDLR required for receptor recycling via the endosome. Instead, PCSK9 binding to LDLR can induce its ubiquitination leading to rerouteing of LDLR to the lysosome where it is degraded.

Properties: After auto-cleavage of PCSK9 at 152Gln, its pro-domain (Pro) remains tightly associated with its subtilisin-like catalytic domain (Cat) and both are bound to LDLR.

Gene Ontology: PCSK9-LDLR complex (GO:1990666); negative regulation of receptor recycling (GO:0001920); negative regulation of low-density lipoprotein particle clearance (GO:0010989); receptor inhibitor activity (GO:0030547)

Components:
1. Ldlr (Low-density lipoprotein receptor, UniProt P35951), 1 copy
2. Pcsk9 processed chain (Proprotein convertase subtilisin/kexin type 9, UniProt Q80W65-PRO_0000027122), 1 copy
3. Pcsk9 processed chain (Proprotein convertase subtilisin/kexin type 9, UniProt Q80W65-PRO_0000027123), 1 copy

Evidence: biological system reconstruction evidence based on orthology evidence used in manual assertion (ECO:0005544)
References: PMID 18250299, PMID 24440079, PMID 22081141, PMID 17452316